Ortholog: Influenza A virus hemagglutinin HA1 chain
KEGG ortholog K25160
Symbol: HA1

## Pathways
- Viral genome structure (map03230)
- Virion - Influenza virus (map03261)

## Functional classification
- KEGG Orthology (KO) > Brite Hierarchies > Viral protein families > Viral proteins
- Viral proteins > -ssRNA viruses > Influenza virus

## References
- Winter G et al. Nucleotide sequence of the haemagglutinin gene of a human influenza virus H1 subtype. Nature 292:72-5 (1981) PMID:7278968
